# (2R,3R)-3-Methylornithinyl-N6-lysine + NAD+ + H2O <=> (2R,3R)-3-Methylglutamyl-5-semialdehyde-N6-lysine + Ammonia + NADH + H+
KEGG reaction R10012

Equation:
(2R,3R)-3-Methylornithinyl-N6-lysine + NAD+ + H2O <=> (2R,3R)-3-Methylglutamyl-5-semialdehyde-N6-lysine + Ammonia + NADH + H+

Compounds:
* H2O (C00001, H2O)
* NAD+ (C00003, C21H28N7O14P2)
* NADH (C00004, C21H29N7O14P2)
* Ammonia (C00014, NH3)
* H+ (C00080, H)
* (2R,3R)-3-Methylornithinyl-N6-lysine (C20278, C12H26N4O3)
* (2R,3R)-3-Methylglutamyl-5-semialdehyde-N6-lysine (C20279, C12H23N3O4)

Substrate-product pairs:
* NAD+ / NADH (RC00001)
* (2R,3R)-3-Methylornithinyl-N6-lysine / (2R,3R)-3-Methylglutamyl-5-semialdehyde-N6-lysine (RC00062)

Pathways:
* Lysine biosynthesis (map00300)
* Metabolic pathways (map01100)
* Microbial metabolism in diverse environments (map01120)

Enzymes:
* (EC 1.4.1.-)

Orthologs:
* 3-methylornithyl-N6-L-lysine dehydrogenase (pylD, K16182)

Comment:
* 3-methylornithyl-N6-L-lysine dehydrogenase
